Data on one enzyme class from the literature (BRENDA)

Natural substrates and products:
- ATP + H2O + D-xylose-[xylose-binding protein XylF][side 1] -> ADP + phosphate + D-xylose[side 2] + [xylose-binding protein XylF][side 1]; Clostridium beijerinckii, Clostridium beijerinckii NCIMB 8052 [Sun 2015]
- ATP + H2O + D-xylose-[xylose-binding protein][side 1] -> ADP + phosphate + D-xylose[side 2] + [xylose-binding protein][side 1]; Escherichia coli, Escherichia coli W3110 [Khankal 2008]

Substrates and products:
- XylFII is not a substrate-binding protein for the enzyme; Clostridium beijerinckii, Clostridium beijerinckii NCIMB 8052 [Sun 2015]

Expression:
- protein XylR is responsible for the expression of the xylFGH gene cluster (up-regulated); Escherichia coli [Shin 2001]
- up-regulated (LytS/YesN directly activates the transcription of the adjacent xylFGH genes); Clostridium beijerinckii [Sun 2015]

Localisation:
- membrane; Clostridium beijerinckii [Sun 2015]

Cloning:
- expressed in Escherichia coli Rosetta (DE3) cells; Clostridium beijerinckii [Sun 2015]

Purification:
- Ni-NTA agarose column chromatography and Superdex S200 gel filtration; Clostridium beijerinckii [Sun 2015]

Enzyme: EC 7.5.2.10: ABC-type D-xylose transporter.
Protein:
- Escherichia coli, Escherichia coli W3110, Clostridium beijerinckii, Clostridium beijerinckii NCIMB 8052 [Khankal 2008, Shin 2001, Sun 2015]
Names used:
- ABC-type D-xylose transporter; Clostridium beijerinckii [Sun 2015]
- D-xylose ABC transporter; Escherichia coli, Clostridium beijerinckii [Khankal 2008, Sun 2015]
- xylFGH; Escherichia coli, Clostridium beijerinckii [Khankal 2008, Shin 2001, Sun 2015]
- xylose transporter; Escherichia coli [Khankal 2008]

References:
[Khankal 2008] Khankal, R.; Chin, J.W.; Cirino, P.C. Role of xylose transporters in xylitol production from engineered Escherichia coli (2008), J. Biotechnol., 134, 246-252 .
[Shin 2001] Shin, J.; Roh, D.; Heo, G.; Joo, G.; Rhee, I. Purification and characterization of a regulatory protein XylR in the D-xylose operon from Escherichia coli (2001), J. Microbiol. Biotechnol., 11, 1002-1010 .
[Sun 2015] Sun, Z.; Chen, Y.; Yang, C.; Yang, S.; Gu, Y.; Jiang, W. A novel three-component system-based regulatory model for D-xylose sensing and transport in Clostridium beijerinckii (2015), Mol. Microbiol., 95, 576-589 .